A KEGG ortholog group

Reactions catalysed:
* 3,4-Dihydroxybenzoate + Oxygen <=> 3-Carboxy-cis,cis-muconate (R01631)
* Gallate + Oxygen <=> 2-Pyrone-4,6-dicarboxylate + H2O (R03549)

Pathways:
* Benzoate degradation (map00362)
* Polycyclic aromatic hydrocarbon degradation (map00624)
* Metabolic pathways (map01100)
* Microbial metabolism in diverse environments (map01120)
* Degradation of aromatic compounds (map01220)

Functional classification:
* Enzymes > 1. Oxidoreductases > 1.13  Acting on single donors with incorporation of molecular oxygen (oxygenases) > 1.13.11  With incorporation of two atoms of oxygen > 1.13.11.3  protocatechuate 3,4-dioxygenase
* Dioxygenases [br01602.html] > Dioxygenases in aromatic ring cleavage

The ortholog described above: protocatechuate 3,4-dioxygenase, beta subunit
KEGG ortholog K00449
Symbol: pcaH
EC: 1.13.11.3

Genes in model organisms:
* Pseudomonas aeruginosa PAO1: pcaH

Cross-references:
* COG: COG3485
* GO: 0018578

References:
* Kowalchuk GA et al. Contrasting patterns of evolutionary divergence within the Acinetobacter calcoaceticus pca operon. Gene 146:23-30 (1994) PMID:8063101
